L-serine biosynthesis in Escherichia coli (strain UTI89 / UPEC)

Class: Amino-acid biosynthesis

Sub-pathway: L-serine from 3-phospho-D-glycerate
Step 2 of 3: Phosphoserine aminotransferase, gene serC (UTI89_C0978), UniProt Q1RDV1, EC 2.6.1.52
  O-phospho-L-serine + 2-oxoglutarate = 3-phosphooxypyruvate + L-glutamate [RHEA:14329]
  4-(phosphooxy)-L-threonine + 2-oxoglutarate = (R)-3-hydroxy-2-oxo-4-phosphooxybutanoate + L-glutamate [RHEA:16573]
  Cofactors: pyridoxal 5'-phosphate
  Location: Cytoplasm
  Evidence for the pathway: by sequence model
